BioModels BIOMD0000000528: Fribourg2014 - Dynamics of viral antagonism and innate immune response (H1N1 influenza A virus - Cal/09)

Organism: Homo sapiens; H1N1 swine influenza virus
Publication: PMID 24594370
Annotated as: GO:0045087, GO:0009814, DOID:0050211

Fribourg2014 - Dynamics of viral antagonism and innate immune response (H1N1 influenza A virus - Cal/09)
The dynamics of the interplay between the viral antagonism and the innate immune response has been studied using modelling approaches. The responses of human monocyte-derived dendritic cells infected by two influenza A H1N1 strains (the pandemic swine-origin A/California/4/2009 (Cal/09) and the seasonal A/New Caledonia/20/1999 (NC/99)) that have different clinical outcomes have been modelled. From the time course gene expression measurements of a set of selected genes, the dynamic features of viral antagonism and innate immune response are extracted. It is found that the strength and the time scale of action of viral antagonism is significantly different between the two viruses. This model describes the viral infection by seasonal Cal/09.
This model is described in the article:
Model of influenza A virus infection: Dynamics of viral antagonism and innate immune response.
Fribourg M, Hartmann B, Schmolke M, Marjanovic N, Albrecht RA, García-Sastre A, Sealfon SC, Jayaprakash C, Hayot F.
J Theor Biol. 2014 Mar 2;351C:47-57.
Abstract:
Viral antagonism of host responses is an essential component of virus pathogenicity. The study of the interplay between immune response and viral antagonism is challenging due to the involvement of many processes acting at multiple time scales. Here we develop an ordinary differential equation model to investigate the early, experimentally measured, responses of human monocyte-derived dendritic cells to infection by two H1N1 influenza A viruses of different clinical outcomes: pandemic A/California/4/2009 and seasonal A/New Caledonia/20/1999. Our results reveal how the strength of virus antagonism, and the time scale over which it acts to thwart the innate immune response, differs significantly between the two viruses, as is made clear by their impact on the temporal behavior of a number of measured genes. The model thus sheds light on the mechanisms that underlie the variability of innate immune responses to different H1N1 viruses.

Compartments: default (size 1); Environment (size 1) BTO:0000316; Cell (size 1) BTO:0002042

Species
- w: in Cell; initial 0; fixed
- IFNb_mRNA: in Cell; initial 0; UniProt P01574 IFNB1
- IFNb_env: in Environment; initial 0; UniProt P01574 IFNB1
- STATP2n: in Cell; initial 0; InterPro IPR001217
- SOCS1m: in Cell; initial 0; InterPro IPR028411
- IRF7m: in Cell; initial 0; UniProt Q92985 IRF7
- IRF7Pn: in Cell; initial 0; UniProt Q92985 IRF7
- IFNa_mRNA: in Cell; initial 0; InterPro IPR015589
- IFNa_env: in Environment; initial 0; InterPro IPR015589
- TNFam: in Cell; initial 0; UniProt P01375 TNF
- TNFenv: in Environment; initial 0; UniProt P01375 TNF
- STATm: in Cell; initial 0; InterPro IPR001217
- STAT: in Cell; initial 0.1; InterPro IPR001217

Reactions
1. J1: w => IFNb_mRNA
   modifier: IRF7Pn (raises the rate)
   rate = (r0 * IC1 + k15 * IRF7Pn) * IC2 - IFNb_mRNA * ln(2) / tao1
2. J2: w => IFNb_env
   modifier: IFNb_mRNA (raises the rate)
   rate = 1e+09 * C * vmax2 / NA * IFNb_mRNA / (K2 + IFNb_mRNA)
3. J3: w => STATP2n
   modifier: STAT
   rate = K5 * TJ * STAT / 2 / (K5 + STAT) - STATP2n * ln(2) / tao3
4. J4: w => SOCS1m
   modifier: STATP2n
   rate = (r3 * IC1 + k8 * STATP2n) * IC2 - SOCS1m * ln(2) / tao4
5. J5: w => IRF7m
   modifiers: STATP2n, IRF7Pn
   rate = (k11 * STATP2n + k14 * IRF7Pn) * IC2 - IRF7m * ln(2) / tao6
6. J6: w => IRF7Pn
   modifier: IRF7m (raises the rate)
   rate = k12 * IC1 * IRF7m
7. J7: w => IFNa_mRNA
   modifier: IRF7Pn (raises the rate)
   rate = k16 * IRF7Pn * IC2ifa - IFNa_mRNA * ln(2) / tao8
8. J8: w => IFNa_env
   modifier: IFNa_mRNA (raises the rate)
   rate = 1e+09 * C * vmax17 / NA * IFNa_mRNA / (K17 + IFNa_mRNA)
9. J9: w => TNFam
   modifier: TNFenv (raises the rate)
   rate = (r1 * IC1 + rmax20 * TNFenv / (K20 + TNFenv)) * IC2 - TNFam * ln(2) / tao9
10. J10: w => TNFenv
   modifier: TNFam (raises the rate)
   rate = 1e+09 * C * vmax19 / NA * TNFam / (K19 + TNFam)
11. J11: w => STATm
   modifier: STATP2n (raises the rate)
   rate = (r4 * IC1 + k26 * STATP2n) * IC2 - STATm * ln(2) / tao12
12. J12: w => STAT
   modifier: STATm (raises the rate)
   rate = k28 * STATm - STAT * ln(2) / tao13

Rules and equations
- NS = r5 * time^n3 / (bm^n3 + time^n3)
- IC1 = (1 + sp * (NS / delta1)^n1) / (1 + (NS / delta1)^n1)
- IC2 = 1
- IC2ifa = 1
- TJ = TJtot * (IFNb_env + IFNa_env) / (K3 + IFNb_env + IFNa_env) * 1 / (1 + K9 * SOCS1m / delta)

Parameters
r5 = 1; n3 = 5 substance; bm = 6 substance; sp = 0.3 substance; delta1 = 0.1 substance; n1 = 1 substance; sv = 0.1 substance; delta2 = 0.4 substance; n2 = 5 substance; TJtot = 0.0001 substance; K3 = 0.0043 substance; K9 = 780 substance
delta = 0.0003 substance; r0 = 0.001 substance; k15 = 3.6e-08 substance; tao1 = 2.5 substance; C = 500000 substance; vmax2 = 72000 substance; NA = 6.023e+23 substance; K2 = 0.002 substance; K5 = 0.01 substance; tao3 = 0.56 substance; r3 = 1e-07 substance; k8 = 0.0036 substance
tao4 = 0.46 substance; k11 = 0.00036 substance; k14 = 3.204e-07 substance; tao6 = 1; k12 = 360 substance; k16 = 0.36 substance; tao8 = 2 substance; vmax17 = 72000 substance; K17 = 0.002 substance; r1 = 0.0001 substance; rmax20 = 0.001 substance; K20 = 0.0006 substance
tao9 = 2 substance; vmax19 = 154800 substance; K19 = 0.004 substance; r4 = 1e-05 substance; k26 = 0.360085 substance; tao12 = 1 substance; k28 = 360 substance; tao13 = 15 substance